One subsystem of Recon3D, a genome-scale metabolic model of Homo sapiens, version 3.01: 1972 reactions and 40 genes (part 2 of 5).

reaction | equation | compartment | EC | gene rule | PMID
HMR_0551 | 0.0031 Adrenoyl Coenzyme A + 0.0005 Arachidoyl Coenzyme A + 0.2118 Arachidonoyl Coenzyme A + 0.0678 Palmitoyl Coenzyme A (N-C16:0 Coenzyme A) + 0.0005 Palmitoleyl Coenzyme A + 0.0056 Myristoyl Coenzyme A + 0.0019 Alpha-Linolenoyl Coenzyme A + 0.0012 Gamma-Linolenoyl Coenzyme A + 0.0027 Stearidonoyl Coenzyme A + 0.0228 Dihomo-Gamma-Linolenyl Coenzyme A + 0.0043 Eicosa-5,8,11,14,17-All-Cis-Pentaenoyl Coenzyme A + 0.0678 Linoleic Coenzyme A + 0.0101 Docosa-7,10,13,16,19-All-Cis-Pentaenoyl Coenzyme A + 0.0124 (4Z,7Z,10Z,13Z,16Z)-Docosapentaenoyl Coenzyme A + 0.0269 Cervonyl Coenzyme A + 0.3553 Stearoyl Coenzyme A (N-C18:0 Coenzyme A) + 0.136 Octadecenoyl Coenzyme A (N-C18:1 Coenzyme A) + 0.0005 (6Z,9Z)-Octadecadienoyl Coenzyme A + 0.0005 Cis-15-Tetracosenoyl Coenzyme A + 0.0005 Tetracosanoyl Coenzyme A + 0.0005 Hexacosanoyl Coenzyme A + 0.0179 (8Z,11Z,14Z,17Z)-Eicosatetraenoyl Coenzyme A + 0.0005 Tetracosa-6,9,12,15,18-All-Cis-Pentaenoyl Coenzyme A + 0.0005 (9Z,12Z,15Z,18Z,21Z)-Tetracosapentaenoyl Coenzyme A + 0.0005 (9Z,12Z,15Z,18Z)-Tetracosatetraenoyl Coenzyme A + 0.0005 Tetracosa-6,9,12,15,18,21-All-Cis-Hexaenoyl Coenzyme A + 0.0005 Pentadecanoyl Coenzyme A + 0.0005 Heptadecanoyl Coenzyme A + 0.0005 Lauroyl Coenzyme A + 0.0005 Docosanoyl Coenzyme A + 0.0005 (11Z,14Z)-Icosadienoyl Coenzyme A + 0.0005 10Z,13Z,16Z-Docosatrienoyl Coenzyme A + 0.0005 10Z,13Z,16Z,19Z-Docosatetraenoyl Coenzyme A + 0.0005 12Z,15Z,18Z,21Z-Tetracosatetraenoyl Coenzyme A + 0.0005 11Z-Eicosenoyl Coenzyme A + 0.0005 Docosenoyl Coenzyme A + 0.0005 Tridecanoyl Coenzyme A + 0.0005 9E-Tetradecenoyl Coenzyme A + 0.0005 Cis-Myrist-7-Enoyl Coenzyme A + 0.0005 5Z-Tetradecenoyl Coenzyme A + 0.0053 7Z-Hexadecenoyl Coenzyme A + 0.0005 10Z-Heptadecenoyl Coenzyme A + 0.0005 9Z-Heptadecenoyl Coenzyme A + 0.0005 13Z-Octadecenoyl Coenzyme A + 0.0266 11Z-Octadecenoyl Coenzyme A + 0.0005 9E-Octadecenoic Acid + 0.0005 7Z-Octadecenoyl Coenzyme A + 0.0005 Nonadecanoyl Coenzyme A + 0.0005 13Z-Eicosenoyl Coenzyme A + 0.0005 9Z-Eicosenoyl Coenzyme A + 0.0005 8Z,11Z-Eicosadienoyl Coenzyme A + 0.0005 5Z,8Z,11Z-Eicosatrienoyl Coenzyme A + 0.0005 Heneicosanoyl Coenzyme A + 0.0005 11Z-Docosenoyl Coenzyme A + 0.0005 Tricosanoyl Coenzyme A + 0.0005 17Z-Hexacosenoyl Coenzyme A + 0.0005 11Z,14Z,17Z-Eicosatrienoyl Coenzyme A + 0.0005 13Z,16Z,19Z-Docosatrienoyl Coenzyme A + 0.0005 13Z,16Z-Docosadienoyl Coenzyme A → Acyl Coenzyme A-Ld-Pi-Pool | cytosol | 3.1.4.2 | - | 16137928
HMR_0552 | 0.002 Adrenoyl Coenzyme A + 0.002 Arachidoyl Coenzyme A + 0.0136 Arachidonoyl Coenzyme A + 0.557 Palmitoyl Coenzyme A (N-C16:0 Coenzyme A) + 0.002 Palmitoleyl Coenzyme A + 0.011 Myristoyl Coenzyme A + 0.0075 Alpha-Linolenoyl Coenzyme A + 0.002 Gamma-Linolenoyl Coenzyme A + 0.002 Stearidonoyl Coenzyme A + 0.002 Dihomo-Gamma-Linolenyl Coenzyme A + 0.0068 Eicosa-5,8,11,14,17-All-Cis-Pentaenoyl Coenzyme A + 0.025 Linoleic Coenzyme A + 0.002 Docosa-7,10,13,16,19-All-Cis-Pentaenoyl Coenzyme A + 0.002 (4Z,7Z,10Z,13Z,16Z)-Docosapentaenoyl Coenzyme A + 0.003 Cervonyl Coenzyme A + 0.138 Stearoyl Coenzyme A (N-C18:0 Coenzyme A) + 0.061 Octadecenoyl Coenzyme A (N-C18:1 Coenzyme A) + 0.002 (6Z,9Z)-Octadecadienoyl Coenzyme A + 0.002 Cis-15-Tetracosenoyl Coenzyme A + 0.002 Tetracosanoyl Coenzyme A + 0.002 Hexacosanoyl Coenzyme A + 0.002 (8Z,11Z,14Z,17Z)-Eicosatetraenoyl Coenzyme A + 0.002 Tetracosa-6,9,12,15,18-All-Cis-Pentaenoyl Coenzyme A + 0.002 (9Z,12Z,15Z,18Z,21Z)-Tetracosapentaenoyl Coenzyme A + 0.002 (9Z,12Z,15Z,18Z)-Tetracosatetraenoyl Coenzyme A + 0.002 Tetracosa-6,9,12,15,18,21-All-Cis-Hexaenoyl Coenzyme A + 0.002 Pentadecanoyl Coenzyme A + 0.002 Heptadecanoyl Coenzyme A + 0.002 Lauroyl Coenzyme A + 0.002 Docosanoyl Coenzyme A + 0.002 (11Z,14Z)-Icosadienoyl Coenzyme A + 0.002 10Z,13Z,16Z-Docosatrienoyl Coenzyme A + 0.002 10Z,13Z,16Z,19Z-Docosatetraenoyl Coenzyme A + 0.002 12Z,15Z,18Z,21Z-Tetracosatetraenoyl Coenzyme A + 0.002 11Z-Eicosenoyl Coenzyme A + 0.002 Docosenoyl Coenzyme A + 0.002 Tridecanoyl Coenzyme A + 0.002 9E-Tetradecenoyl Coenzyme A + 0.002 Cis-Myrist-7-Enoyl Coenzyme A + 0.002 5Z-Tetradecenoyl Coenzyme A + 0.0358 7Z-Hexadecenoyl Coenzyme A + 0.002 10Z-Heptadecenoyl Coenzyme A + 0.002 9Z-Heptadecenoyl Coenzyme A + 0.002 13Z-Octadecenoyl Coenzyme A + 0.0453 11Z-Octadecenoyl Coenzyme A + 0.002 9E-Octadecenoic Acid + 0.002 7Z-Octadecenoyl Coenzyme A + 0.002 Nonadecanoyl Coenzyme A + 0.002 13Z-Eicosenoyl Coenzyme A + 0.002 9Z-Eicosenoyl Coenzyme A + 0.002 8Z,11Z-Eicosadienoyl Coenzyme A + 0.002 5Z,8Z,11Z-Eicosatrienoyl Coenzyme A + 0.002 Heneicosanoyl Coenzyme A + 0.002 11Z-Docosenoyl Coenzyme A + 0.002 Tricosanoyl Coenzyme A + 0.002 17Z-Hexacosenoyl Coenzyme A + 0.002 11Z,14Z,17Z-Eicosatrienoyl Coenzyme A + 0.002 13Z,16Z,19Z-Docosatrienoyl Coenzyme A + 0.002 13Z,16Z-Docosadienoyl Coenzyme A → Acyl Coenzyme A-Ld-Sm-Pool | cytosol | 2.3.1.6 | - | 16137929
HMR_0553 | 0.0032 Adrenoyl Coenzyme A + 0.0001 Arachidoyl Coenzyme A + 0.0521 Arachidonoyl Coenzyme A + 0.12 Palmitoyl Coenzyme A (N-C16:0 Coenzyme A) + 0.0001 Palmitoleyl Coenzyme A + 0.0024 Myristoyl Coenzyme A + 0.0119 Alpha-Linolenoyl Coenzyme A + 0.003 Gamma-Linolenoyl Coenzyme A + 0.0025 Stearidonoyl Coenzyme A + 0.0023 Dihomo-Gamma-Linolenyl Coenzyme A + 0.0003 Eicosa-5,8,11,14,17-All-Cis-Pentaenoyl Coenzyme A + 0.281 Linoleic Coenzyme A + 0.0018 Docosa-7,10,13,16,19-All-Cis-Pentaenoyl Coenzyme A + 0.0016 (4Z,7Z,10Z,13Z,16Z)-Docosapentaenoyl Coenzyme A + 0.0081 Cervonyl Coenzyme A + 0.0384 Stearoyl Coenzyme A (N-C18:0 Coenzyme A) + 0.4226 Octadecenoyl Coenzyme A (N-C18:1 Coenzyme A) + 0.0001 (6Z,9Z)-Octadecadienoyl Coenzyme A + 0.0001 Cis-15-Tetracosenoyl Coenzyme A + 0.0001 Tetracosanoyl Coenzyme A + 0.0001 Hexacosanoyl Coenzyme A + 0.0001 (8Z,11Z,14Z,17Z)-Eicosatetraenoyl Coenzyme A + 0.0001 Tetracosa-6,9,12,15,18-All-Cis-Pentaenoyl Coenzyme A + 0.0001 (9Z,12Z,15Z,18Z,21Z)-Tetracosapentaenoyl Coenzyme A + 0.0001 (9Z,12Z,15Z,18Z)-Tetracosatetraenoyl Coenzyme A + 0.0001 Tetracosa-6,9,12,15,18,21-All-Cis-Hexaenoyl Coenzyme A + 0.0001 Pentadecanoyl Coenzyme A + 0.0001 Heptadecanoyl Coenzyme A + 0.0001 Lauroyl Coenzyme A + 0.0001 Docosanoyl Coenzyme A + 0.0001 (11Z,14Z)-Icosadienoyl Coenzyme A + 0.0001 10Z,13Z,16Z-Docosatrienoyl Coenzyme A + 0.0001 10Z,13Z,16Z,19Z-Docosatetraenoyl Coenzyme A + 0.0001 12Z,15Z,18Z,21Z-Tetracosatetraenoyl Coenzyme A + 0.0001 11Z-Eicosenoyl Coenzyme A + 0.0001 Docosenoyl Coenzyme A + 0.0001 Tridecanoyl Coenzyme A + 0.0001 9E-Tetradecenoyl Coenzyme A + 0.0001 Cis-Myrist-7-Enoyl Coenzyme A + 0.0001 5Z-Tetradecenoyl Coenzyme A + 0.0229 7Z-Hexadecenoyl Coenzyme A + 0.0001 10Z-Heptadecenoyl Coenzyme A + 0.0001 9Z-Heptadecenoyl Coenzyme A + 0.0001 13Z-Octadecenoyl Coenzyme A + 0.0217 11Z-Octadecenoyl Coenzyme A + 0.0001 9E-Octadecenoic Acid + 0.0001 7Z-Octadecenoyl Coenzyme A + 0.0001 Nonadecanoyl Coenzyme A + 0.0001 13Z-Eicosenoyl Coenzyme A + 0.0001 9Z-Eicosenoyl Coenzyme A + 0.0001 8Z,11Z-Eicosadienoyl Coenzyme A + 0.0001 5Z,8Z,11Z-Eicosatrienoyl Coenzyme A + 0.0001 Heneicosanoyl Coenzyme A + 0.0001 11Z-Docosenoyl Coenzyme A + 0.0001 Tricosanoyl Coenzyme A + 0.0001 17Z-Hexacosenoyl Coenzyme A + 0.0001 11Z,14Z,17Z-Eicosatrienoyl Coenzyme A + 0.0001 13Z,16Z,19Z-Docosatrienoyl Coenzyme A + 0.0001 13Z,16Z-Docosadienoyl Coenzyme A → Acyl Coenzyme A-Bile-Pc-Pool | cytosol | 3.1.1.7, 3.1.1.8 | - | 3111757
HMR_0555 | 0.64 1-Hexadecanoyl-Sn-Glycero-3-Phosphate + 0.0001 1-(9Z-Hexadecenoyl)-Glycero-3-Phosphate + 0.082 1-Octadecanoyl-Sn-Glycero-3-Phosphate + 0.122 1-(9Z-Octadecenoyl)-Sn-Glycero-3-Phosphate + 0.0741 1-(9Z,12Z-Octadecadienoyl)-Glycero-3-Phosphate + 0.0024 1-(5Z,8Z,11Z,14Z-Eicosatetraenoyl)-Sn-Glycero-3-Phosphate + 0.0001 1-Dodecanoyl-Glycero-3-Phosphate + 0.0001 1-Tridecanoyl-Sn-Glycero-3-Phosphate (Ammonium Salt) + 0.0096 1-Tetradecanoyl-Sn-Glycero-3-Phosphate + 0.0001 1-(9Z-Tetradecenoyl)-Glycero-3-Phosphate + 0.0001 1-Acylglycerol-3P-7-Tetrade + 0.0001 1-Acylglycerol-3P-5-Tetrade + 0.0001 1-Pentadecanoyl-Glycero-3-Phosphate + 0.0286 1-Acylglycerol-3P-7-Hexade + 0.0001 1-Heptadecanoyl-Glycero-3-Phosphate + 0.0001 1-Acylglycerol-3P-10-Heptade + 0.0001 1-(9Z-Heptadecenoyl)-Sn-Glycero-3-Phosphate (Ammonium Salt) + 0.0001 1-Acylglycerol-3P-13-Octade + 0.0208 1-Acylglycerol-3P-Cis-Vac + 0.0001 1-Acylglycerol-3P-9-Octade + 0.0001 1-Acylglycerol-3P-7-Octade + 0.0001 1-Acylglycerol-3P-6,9-Octa + 0.0001 1-Nonadecanoyl-Glycero-3-Phosphate + 0.0001 1-Eicosanoyl-Glycero-3-Phosphate + 0.0001 1-Acylglycerol-3P-13-Eicose + 0.0001 1-(11Z-Eicosenoyl)-Glycero-3-Phosphate + 0.0001 1-Acylglycerol-3P-9-Eicose + 0.0001 1-Acylglycerol-3P-8,11-Eico + 0.0001 1-Acylglycerol-3P-5,8,11-Eico + 0.0001 1-Heneicosanoyl-Glycero-3-Phosphate + 0.0001 1-Docosanoyl-Glycero-3-Phosphate + 0.0001 1-Acylglycerol-3P-13-Docose + 0.0001 1-(11Z-Docosenoyl)-Glycero-3-Phosphate + 0.0001 1-Acylglycerol-3P-Trico + 0.0001 1-Acylglycerol-3P-Tetraco + 0.0001 1-Acylglycerol-3P-15-Tetra + 0.0001 1-Acylglycerol-3P-Hexacosa + 0.0001 1-Acylglycerol-3P-Hexecose + 0.0037 1-(9Z,12Z,15Z-Octadecatrienoyl)-Glycero-3-Phosphate + 0.0028 1-(6Z,9Z,12Z,15Z-Octadecatetraenoyl)-Glycero-3-Phosphate + 0.0001 1-Acylglycerol-3P-8,11,14,17-Eico + 0.0013 1-(5Z,8Z,11Z,14Z,17Z-Eicosapentaenoyl)-Glycero-3-Phosphate + 0.0017 1-Acylglycerol-3P-7,10,13,16,19-Docosa + 0.0001 1-Acylglycerol-3P-9,12,15,18,21-Tetra + 0.0001 1-Acylglycerol-3P-6,9,12,15,18,21-Tetra + 0.0005 1-(4Z,7Z,10Z,13Z,16Z,19Z-Docosahexaenoyl)-Glycero-3-Phosphate + 0.0001 1-Acylglycerol-3P-11,14,17-Eico + 0.0001 1-Acylglycerol-3P-13,16,19-Doco + 0.0001 1-Acylglycerol-3P-10,13,16,19-Doco + 0.0001 1-Acylglycerol-3P-12,15,18,21-Tetra + 0.0048 1-(6Z,9Z,12Z-Octadecatrienoyl)-Glycero-3-Phosphate + 0.0013 1-(8Z,11Z,14Z-Eicosatrienoyl)-Glycero-3-Phosphate + 0.0001 1-(7Z,10Z,13Z,16Z-Docosatetraenoyl)-Glycero-3-Phosphate + 0.0001 1-Acylglycerol-3P-9,12,15,18-Tetraco + 0.0001 1-Acylglycerol-3P-6,9,12,15,18-Tetraco + 0.0001 1-Acylglycerol-3P-4,7,10,13,16-Docosa + 0.0001 1-(11Z,14Z-Eicosadienoyl)-Glycero-3-Phosphate + 0.0001 1-(13Z,16Z-Docosadienoyl)-Glycero-3-Phosphate + 0.0001 1-Acylglycerol-3P-10,13,16-Docosa → Monoacylglycerol 2 | cytosol | 3.1.4.4 | - | 16137923
HMR_0556 | 0.2781 1-Hexadecanoyl-Sn-Glycero-3-Phosphate + 0.0005 1-(9Z-Hexadecenoyl)-Glycero-3-Phosphate + 0.1271 1-Octadecanoyl-Sn-Glycero-3-Phosphate + 0.1143 1-(9Z-Octadecenoyl)-Sn-Glycero-3-Phosphate + 0.2479 1-(9Z,12Z-Octadecadienoyl)-Glycero-3-Phosphate + 0.0709 1-(5Z,8Z,11Z,14Z-Eicosatetraenoyl)-Sn-Glycero-3-Phosphate + 0.0005 1-Dodecanoyl-Glycero-3-Phosphate + 0.0005 1-Tridecanoyl-Sn-Glycero-3-Phosphate (Ammonium Salt) + 0.0054 1-Tetradecanoyl-Sn-Glycero-3-Phosphate + 0.0005 1-(9Z-Tetradecenoyl)-Glycero-3-Phosphate + 0.0005 1-Acylglycerol-3P-7-Tetrade + 0.0005 1-Acylglycerol-3P-5-Tetrade + 0.0005 1-Pentadecanoyl-Glycero-3-Phosphate + 0.0105 1-Acylglycerol-3P-7-Hexade + 0.0005 1-Heptadecanoyl-Glycero-3-Phosphate + 0.0005 1-Acylglycerol-3P-10-Heptade + 0.0005 1-(9Z-Heptadecenoyl)-Sn-Glycero-3-Phosphate (Ammonium Salt) + 0.0005 1-Acylglycerol-3P-13-Octade + 0.0271 1-Acylglycerol-3P-Cis-Vac + 0.0005 1-Acylglycerol-3P-9-Octade + 0.0005 1-Acylglycerol-3P-7-Octade + 0.0005 1-Acylglycerol-3P-6,9-Octa + 0.0005 1-Nonadecanoyl-Glycero-3-Phosphate + 0.0005 1-Eicosanoyl-Glycero-3-Phosphate + 0.0005 1-Acylglycerol-3P-13-Eicose + 0.0005 1-(11Z-Eicosenoyl)-Glycero-3-Phosphate + 0.0005 1-Acylglycerol-3P-9-Eicose + 0.0005 1-Acylglycerol-3P-8,11-Eico + 0.0005 1-Acylglycerol-3P-5,8,11-Eico + 0.0005 1-Heneicosanoyl-Glycero-3-Phosphate + 0.0005 1-Docosanoyl-Glycero-3-Phosphate + 0.0005 1-Acylglycerol-3P-13-Docose + 0.0005 1-(11Z-Docosenoyl)-Glycero-3-Phosphate + 0.0005 1-Acylglycerol-3P-Trico + 0.0005 1-Acylglycerol-3P-Tetraco + 0.0005 1-Acylglycerol-3P-15-Tetra + 0.0005 1-Acylglycerol-3P-Hexacosa + 0.0005 1-Acylglycerol-3P-Hexecose + 0.0047 1-(9Z,12Z,15Z-Octadecatrienoyl)-Glycero-3-Phosphate + 0.0026 1-(6Z,9Z,12Z,15Z-Octadecatetraenoyl)-Glycero-3-Phosphate + 0.0178 1-Acylglycerol-3P-8,11,14,17-Eico + 0.0109 1-(5Z,8Z,11Z,14Z,17Z-Eicosapentaenoyl)-Glycero-3-Phosphate + 0.0056 1-Acylglycerol-3P-7,10,13,16,19-Docosa + 0.0005 1-Acylglycerol-3P-9,12,15,18,21-Tetra + 0.0005 1-Acylglycerol-3P-6,9,12,15,18,21-Tetra + 0.0252 1-(4Z,7Z,10Z,13Z,16Z,19Z-Docosahexaenoyl)-Glycero-3-Phosphate + 0.0005 1-Acylglycerol-3P-11,14,17-Eico + 0.0005 1-Acylglycerol-3P-13,16,19-Doco + 0.0005 1-Acylglycerol-3P-10,13,16,19-Doco + 0.0005 1-Acylglycerol-3P-12,15,18,21-Tetra + 0.0036 1-(6Z,9Z,12Z-Octadecatrienoyl)-Glycero-3-Phosphate + 0.0228 1-(8Z,11Z,14Z-Eicosatrienoyl)-Glycero-3-Phosphate + 0.0011 1-(7Z,10Z,13Z,16Z-Docosatetraenoyl)-Glycero-3-Phosphate + 0.0005 1-Acylglycerol-3P-9,12,15,18-Tetraco + 0.0005 1-Acylglycerol-3P-6,9,12,15,18-Tetraco + 0.0039 1-Acylglycerol-3P-4,7,10,13,16-Docosa + 0.0005 1-(11Z,14Z-Eicosadienoyl)-Glycero-3-Phosphate + 0.0005 1-(13Z,16Z-Docosadienoyl)-Glycero-3-Phosphate + 0.0005 1-Acylglycerol-3P-10,13,16-Docosa → 1-Acylglycerol-3P-Ld-Pc-Pool | cytosol | 3.1.1.4 | - | 16137924
HMR_0557 | 0.1243 1-Hexadecanoyl-Sn-Glycero-3-Phosphate + 0.0005 1-(9Z-Hexadecenoyl)-Glycero-3-Phosphate + 0.1983 1-Octadecanoyl-Sn-Glycero-3-Phosphate + 0.0619 1-(9Z-Octadecenoyl)-Sn-Glycero-3-Phosphate + 0.1312 1-(9Z,12Z-Octadecadienoyl)-Glycero-3-Phosphate + 0.2125 1-(5Z,8Z,11Z,14Z-Eicosatetraenoyl)-Sn-Glycero-3-Phosphate + 0.0005 1-Dodecanoyl-Glycero-3-Phosphate + 0.0005 1-Tridecanoyl-Sn-Glycero-3-Phosphate (Ammonium Salt) + 0.0319 1-Tetradecanoyl-Sn-Glycero-3-Phosphate + 0.0005 1-(9Z-Tetradecenoyl)-Glycero-3-Phosphate + 0.0005 1-Acylglycerol-3P-7-Tetrade + 0.0005 1-Acylglycerol-3P-5-Tetrade + 0.0005 1-Pentadecanoyl-Glycero-3-Phosphate + 0.0327 1-Acylglycerol-3P-7-Hexade + 0.0005 1-Heptadecanoyl-Glycero-3-Phosphate + 0.0005 1-Acylglycerol-3P-10-Heptade + 0.0005 1-(9Z-Heptadecenoyl)-Sn-Glycero-3-Phosphate (Ammonium Salt) + 0.0005 1-Acylglycerol-3P-13-Octade + 0.0285 1-Acylglycerol-3P-Cis-Vac + 0.0005 1-Acylglycerol-3P-9-Octade + 0.0005 1-Acylglycerol-3P-7-Octade + 0.0005 1-Acylglycerol-3P-6,9-Octa + 0.0005 1-Nonadecanoyl-Glycero-3-Phosphate + 0.0005 1-Eicosanoyl-Glycero-3-Phosphate + 0.0005 1-Acylglycerol-3P-13-Eicose + 0.0005 1-(11Z-Eicosenoyl)-Glycero-3-Phosphate + 0.0005 1-Acylglycerol-3P-9-Eicose + 0.0005 1-Acylglycerol-3P-8,11-Eico + 0.0005 1-Acylglycerol-3P-5,8,11-Eico + 0.0005 1-Heneicosanoyl-Glycero-3-Phosphate + 0.0005 1-Docosanoyl-Glycero-3-Phosphate + 0.0005 1-Acylglycerol-3P-13-Docose + 0.0005 1-(11Z-Docosenoyl)-Glycero-3-Phosphate + 0.0005 1-Acylglycerol-3P-Trico + 0.0005 1-Acylglycerol-3P-Tetraco + 0.0005 1-Acylglycerol-3P-15-Tetra + 0.0005 1-Acylglycerol-3P-Hexacosa + 0.0005 1-Acylglycerol-3P-Hexecose + 0.0166 1-(9Z,12Z,15Z-Octadecatrienoyl)-Glycero-3-Phosphate + 0.0025 1-(6Z,9Z,12Z,15Z-Octadecatetraenoyl)-Glycero-3-Phosphate + 0.0163 1-Acylglycerol-3P-8,11,14,17-Eico + 0.0221 1-(5Z,8Z,11Z,14Z,17Z-Eicosapentaenoyl)-Glycero-3-Phosphate + 0.0067 1-Acylglycerol-3P-7,10,13,16,19-Docosa + 0.0005 1-Acylglycerol-3P-9,12,15,18,21-Tetra + 0.0005 1-Acylglycerol-3P-6,9,12,15,18,21-Tetra + 0.0459 1-(4Z,7Z,10Z,13Z,16Z,19Z-Docosahexaenoyl)-Glycero-3-Phosphate + 0.0005 1-Acylglycerol-3P-11,14,17-Eico + 0.0005 1-Acylglycerol-3P-13,16,19-Doco + 0.0005 1-Acylglycerol-3P-10,13,16,19-Doco + 0.0005 1-Acylglycerol-3P-12,15,18,21-Tetra + 0.0011 1-(6Z,9Z,12Z-Octadecatrienoyl)-Glycero-3-Phosphate + 0.0411 1-(8Z,11Z,14Z-Eicosatrienoyl)-Glycero-3-Phosphate + 0.0007 1-(7Z,10Z,13Z,16Z-Docosatetraenoyl)-Glycero-3-Phosphate + 0.0005 1-Acylglycerol-3P-9,12,15,18-Tetraco + 0.0005 1-Acylglycerol-3P-6,9,12,15,18-Tetraco + 0.0052 1-Acylglycerol-3P-4,7,10,13,16-Docosa + 0.0005 1-(11Z,14Z-Eicosadienoyl)-Glycero-3-Phosphate + 0.0005 1-(13Z,16Z-Docosadienoyl)-Glycero-3-Phosphate + 0.0005 1-Acylglycerol-3P-10,13,16-Docosa → 1-Acylglycerol-3P-Ld-Pe-Pool | cytosol | 2.3.1.23 | - | 16137925
HMR_0558 | 0.0337 1-Hexadecanoyl-Sn-Glycero-3-Phosphate + 0.0005 1-(9Z-Hexadecenoyl)-Glycero-3-Phosphate + 0.4731 1-Octadecanoyl-Sn-Glycero-3-Phosphate + 0.0323 1-(9Z-Octadecenoyl)-Sn-Glycero-3-Phosphate + 0.0177 1-(9Z,12Z-Octadecadienoyl)-Glycero-3-Phosphate + 0.2005 1-(5Z,8Z,11Z,14Z-Eicosatetraenoyl)-Sn-Glycero-3-Phosphate + 0.0005 1-Dodecanoyl-Glycero-3-Phosphate + 0.0005 1-Tridecanoyl-Sn-Glycero-3-Phosphate (Ammonium Salt) + 0.0055 1-Tetradecanoyl-Sn-Glycero-3-Phosphate + 0.0005 1-(9Z-Tetradecenoyl)-Glycero-3-Phosphate + 0.0005 1-Acylglycerol-3P-7-Tetrade + 0.0005 1-Acylglycerol-3P-5-Tetrade + 0.0005 1-Pentadecanoyl-Glycero-3-Phosphate + 0.0058 1-Acylglycerol-3P-7-Hexade + 0.0005 1-Heptadecanoyl-Glycero-3-Phosphate + 0.0005 1-Acylglycerol-3P-10-Heptade + 0.0005 1-(9Z-Heptadecenoyl)-Sn-Glycero-3-Phosphate (Ammonium Salt) + 0.0005 1-Acylglycerol-3P-13-Octade + 0.0131 1-Acylglycerol-3P-Cis-Vac + 0.0005 1-Acylglycerol-3P-9-Octade + 0.0005 1-Acylglycerol-3P-7-Octade + 0.0005 1-Acylglycerol-3P-6,9-Octa + 0.0005 1-Nonadecanoyl-Glycero-3-Phosphate + 0.0005 1-Eicosanoyl-Glycero-3-Phosphate + 0.0005 1-Acylglycerol-3P-13-Eicose + 0.0005 1-(11Z-Eicosenoyl)-Glycero-3-Phosphate + 0.0005 1-Acylglycerol-3P-9-Eicose + 0.0005 1-Acylglycerol-3P-8,11-Eico + 0.0005 1-Acylglycerol-3P-5,8,11-Eico + 0.0005 1-Heneicosanoyl-Glycero-3-Phosphate + 0.0005 1-Docosanoyl-Glycero-3-Phosphate + 0.0005 1-Acylglycerol-3P-13-Docose + 0.0005 1-(11Z-Docosenoyl)-Glycero-3-Phosphate + 0.0005 1-Acylglycerol-3P-Trico + 0.0005 1-Acylglycerol-3P-Tetraco + 0.0005 1-Acylglycerol-3P-15-Tetra + 0.0005 1-Acylglycerol-3P-Hexacosa + 0.0005 1-Acylglycerol-3P-Hexecose + 0.0035 1-(9Z,12Z,15Z-Octadecatrienoyl)-Glycero-3-Phosphate + 0.0025 1-(6Z,9Z,12Z,15Z-Octadecatetraenoyl)-Glycero-3-Phosphate + 0.0174 1-Acylglycerol-3P-8,11,14,17-Eico + 0.0286 1-(5Z,8Z,11Z,14Z,17Z-Eicosapentaenoyl)-Glycero-3-Phosphate + 0.0329 1-Acylglycerol-3P-7,10,13,16,19-Docosa + 0.0005 1-Acylglycerol-3P-9,12,15,18,21-Tetra + 0.0005 1-Acylglycerol-3P-6,9,12,15,18,21-Tetra + 0.0931 1-(4Z,7Z,10Z,13Z,16Z,19Z-Docosahexaenoyl)-Glycero-3-Phosphate + 0.0005 1-Acylglycerol-3P-11,14,17-Eico + 0.0005 1-Acylglycerol-3P-13,16,19-Doco + 0.0005 1-Acylglycerol-3P-10,13,16,19-Doco + 0.0005 1-Acylglycerol-3P-12,15,18,21-Tetra + 0.0011 1-(6Z,9Z,12Z-Octadecatrienoyl)-Glycero-3-Phosphate + 0.0089 1-(8Z,11Z,14Z-Eicosatrienoyl)-Glycero-3-Phosphate + 0.0043 1-(7Z,10Z,13Z,16Z-Docosatetraenoyl)-Glycero-3-Phosphate + 0.0005 1-Acylglycerol-3P-9,12,15,18-Tetraco + 0.0005 1-Acylglycerol-3P-6,9,12,15,18-Tetraco + 0.0055 1-Acylglycerol-3P-4,7,10,13,16-Docosa + 0.0005 1-(11Z,14Z-Eicosadienoyl)-Glycero-3-Phosphate + 0.0005 1-(13Z,16Z-Docosadienoyl)-Glycero-3-Phosphate + 0.0005 1-Acylglycerol-3P-10,13,16-Docosa → 1-Acylglycerol-3P-Ld-Ps-Pool | cytosol | 3.1.1.5 | - | 16137926
HMR_0559 | 0.0678 1-Hexadecanoyl-Sn-Glycero-3-Phosphate + 0.0005 1-(9Z-Hexadecenoyl)-Glycero-3-Phosphate + 0.3553 1-Octadecanoyl-Sn-Glycero-3-Phosphate + 0.136 1-(9Z-Octadecenoyl)-Sn-Glycero-3-Phosphate + 0.0678 1-(9Z,12Z-Octadecadienoyl)-Glycero-3-Phosphate + 0.2118 1-(5Z,8Z,11Z,14Z-Eicosatetraenoyl)-Sn-Glycero-3-Phosphate + 0.0005 1-Dodecanoyl-Glycero-3-Phosphate + 0.0005 1-Tridecanoyl-Sn-Glycero-3-Phosphate (Ammonium Salt) + 0.0056 1-Tetradecanoyl-Sn-Glycero-3-Phosphate + 0.0005 1-(9Z-Tetradecenoyl)-Glycero-3-Phosphate + 0.0005 1-Acylglycerol-3P-7-Tetrade + 0.0005 1-Acylglycerol-3P-5-Tetrade + 0.0005 1-Pentadecanoyl-Glycero-3-Phosphate + 0.0053 1-Acylglycerol-3P-7-Hexade + 0.0005 1-Heptadecanoyl-Glycero-3-Phosphate + 0.0005 1-Acylglycerol-3P-10-Heptade + 0.0005 1-(9Z-Heptadecenoyl)-Sn-Glycero-3-Phosphate (Ammonium Salt) + 0.0005 1-Acylglycerol-3P-13-Octade + 0.0266 1-Acylglycerol-3P-Cis-Vac + 0.0005 1-Acylglycerol-3P-9-Octade + 0.0005 1-Acylglycerol-3P-7-Octade + 0.0005 1-Acylglycerol-3P-6,9-Octa + 0.0005 1-Nonadecanoyl-Glycero-3-Phosphate + 0.0005 1-Eicosanoyl-Glycero-3-Phosphate + 0.0005 1-Acylglycerol-3P-13-Eicose + 0.0005 1-(11Z-Eicosenoyl)-Glycero-3-Phosphate + 0.0005 1-Acylglycerol-3P-9-Eicose + 0.0005 1-Acylglycerol-3P-8,11-Eico + 0.0005 1-Acylglycerol-3P-5,8,11-Eico + 0.0005 1-Heneicosanoyl-Glycero-3-Phosphate + 0.0005 1-Docosanoyl-Glycero-3-Phosphate + 0.0005 1-Acylglycerol-3P-13-Docose + 0.0005 1-(11Z-Docosenoyl)-Glycero-3-Phosphate + 0.0005 1-Acylglycerol-3P-Trico + 0.0005 1-Acylglycerol-3P-Tetraco + 0.0005 1-Acylglycerol-3P-15-Tetra + 0.0005 1-Acylglycerol-3P-Hexacosa + 0.0005 1-Acylglycerol-3P-Hexecose + 0.0019 1-(9Z,12Z,15Z-Octadecatrienoyl)-Glycero-3-Phosphate + 0.0027 1-(6Z,9Z,12Z,15Z-Octadecatetraenoyl)-Glycero-3-Phosphate + 0.0179 1-Acylglycerol-3P-8,11,14,17-Eico + 0.0043 1-(5Z,8Z,11Z,14Z,17Z-Eicosapentaenoyl)-Glycero-3-Phosphate + 0.0101 1-Acylglycerol-3P-7,10,13,16,19-Docosa + 0.0005 1-Acylglycerol-3P-9,12,15,18,21-Tetra + 0.0005 1-Acylglycerol-3P-6,9,12,15,18,21-Tetra + 0.0269 1-(4Z,7Z,10Z,13Z,16Z,19Z-Docosahexaenoyl)-Glycero-3-Phosphate + 0.0005 1-Acylglycerol-3P-11,14,17-Eico + 0.0005 1-Acylglycerol-3P-13,16,19-Doco + 0.0005 1-Acylglycerol-3P-10,13,16,19-Doco + 0.0005 1-Acylglycerol-3P-12,15,18,21-Tetra + 0.0012 1-(6Z,9Z,12Z-Octadecatrienoyl)-Glycero-3-Phosphate + 0.0228 1-(8Z,11Z,14Z-Eicosatrienoyl)-Glycero-3-Phosphate + 0.0031 1-(7Z,10Z,13Z,16Z-Docosatetraenoyl)-Glycero-3-Phosphate + 0.0005 1-Acylglycerol-3P-9,12,15,18-Tetraco + 0.0005 1-Acylglycerol-3P-6,9,12,15,18-Tetraco + 0.0124 1-Acylglycerol-3P-4,7,10,13,16-Docosa + 0.0005 1-(11Z,14Z-Eicosadienoyl)-Glycero-3-Phosphate + 0.0005 1-(13Z,16Z-Docosadienoyl)-Glycero-3-Phosphate + 0.0005 1-Acylglycerol-3P-10,13,16-Docosa → 1-Acylglycerol-3P-Ld-Pi-Pool | cytosol | 3.1.4.2 | - | 16137927
HMR_0560 | 0.557 1-Hexadecanoyl-Sn-Glycero-3-Phosphate + 0.002 1-(9Z-Hexadecenoyl)-Glycero-3-Phosphate + 0.138 1-Octadecanoyl-Sn-Glycero-3-Phosphate + 0.061 1-(9Z-Octadecenoyl)-Sn-Glycero-3-Phosphate + 0.025 1-(9Z,12Z-Octadecadienoyl)-Glycero-3-Phosphate + 0.0136 1-(5Z,8Z,11Z,14Z-Eicosatetraenoyl)-Sn-Glycero-3-Phosphate + 0.002 1-Dodecanoyl-Glycero-3-Phosphate + 0.002 1-Tridecanoyl-Sn-Glycero-3-Phosphate (Ammonium Salt) + 0.011 1-Tetradecanoyl-Sn-Glycero-3-Phosphate + 0.002 1-(9Z-Tetradecenoyl)-Glycero-3-Phosphate + 0.002 1-Acylglycerol-3P-7-Tetrade + 0.002 1-Acylglycerol-3P-5-Tetrade + 0.002 1-Pentadecanoyl-Glycero-3-Phosphate + 0.0358 1-Acylglycerol-3P-7-Hexade + 0.002 1-Heptadecanoyl-Glycero-3-Phosphate + 0.002 1-Acylglycerol-3P-10-Heptade + 0.002 1-(9Z-Heptadecenoyl)-Sn-Glycero-3-Phosphate (Ammonium Salt) + 0.002 1-Acylglycerol-3P-13-Octade + 0.0453 1-Acylglycerol-3P-Cis-Vac + 0.002 1-Acylglycerol-3P-9-Octade + 0.002 1-Acylglycerol-3P-7-Octade + 0.002 1-Acylglycerol-3P-6,9-Octa + 0.002 1-Nonadecanoyl-Glycero-3-Phosphate + 0.002 1-Eicosanoyl-Glycero-3-Phosphate + 0.002 1-Acylglycerol-3P-13-Eicose + 0.002 1-(11Z-Eicosenoyl)-Glycero-3-Phosphate + 0.002 1-Acylglycerol-3P-9-Eicose + 0.002 1-Acylglycerol-3P-8,11-Eico + 0.002 1-Acylglycerol-3P-5,8,11-Eico + 0.002 1-Heneicosanoyl-Glycero-3-Phosphate + 0.002 1-Docosanoyl-Glycero-3-Phosphate + 0.002 1-Acylglycerol-3P-13-Docose + 0.002 1-(11Z-Docosenoyl)-Glycero-3-Phosphate + 0.002 1-Acylglycerol-3P-Trico + 0.002 1-Acylglycerol-3P-Tetraco + 0.002 1-Acylglycerol-3P-15-Tetra + 0.002 1-Acylglycerol-3P-Hexacosa + 0.002 1-Acylglycerol-3P-Hexecose + 0.0075 1-(9Z,12Z,15Z-Octadecatrienoyl)-Glycero-3-Phosphate + 0.002 1-(6Z,9Z,12Z,15Z-Octadecatetraenoyl)-Glycero-3-Phosphate + 0.002 1-Acylglycerol-3P-8,11,14,17-Eico + 0.0068 1-(5Z,8Z,11Z,14Z,17Z-Eicosapentaenoyl)-Glycero-3-Phosphate + 0.002 1-Acylglycerol-3P-7,10,13,16,19-Docosa + 0.002 1-Acylglycerol-3P-9,12,15,18,21-Tetra + 0.002 1-Acylglycerol-3P-6,9,12,15,18,21-Tetra + 0.003 1-(4Z,7Z,10Z,13Z,16Z,19Z-Docosahexaenoyl)-Glycero-3-Phosphate + 0.002 1-Acylglycerol-3P-11,14,17-Eico + 0.002 1-Acylglycerol-3P-13,16,19-Doco + 0.002 1-Acylglycerol-3P-10,13,16,19-Doco + 0.002 1-Acylglycerol-3P-12,15,18,21-Tetra + 0.002 1-(6Z,9Z,12Z-Octadecatrienoyl)-Glycero-3-Phosphate + 0.002 1-(8Z,11Z,14Z-Eicosatrienoyl)-Glycero-3-Phosphate + 0.002 1-(7Z,10Z,13Z,16Z-Docosatetraenoyl)-Glycero-3-Phosphate + 0.002 1-Acylglycerol-3P-9,12,15,18-Tetraco + 0.002 1-Acylglycerol-3P-6,9,12,15,18-Tetraco + 0.002 1-Acylglycerol-3P-4,7,10,13,16-Docosa + 0.002 1-(11Z,14Z-Eicosadienoyl)-Glycero-3-Phosphate + 0.002 1-(13Z,16Z-Docosadienoyl)-Glycero-3-Phosphate + 0.002 1-Acylglycerol-3P-10,13,16-Docosa → 1-Acylglycerol-3P-Ld-Sm-Pool | cytosol | 4.3.1.7 | - | 16137928
HMR_0561 | 0.12 1-Hexadecanoyl-Sn-Glycero-3-Phosphate + 0.0001 1-(9Z-Hexadecenoyl)-Glycero-3-Phosphate + 0.0384 1-Octadecanoyl-Sn-Glycero-3-Phosphate + 0.4226 1-(9Z-Octadecenoyl)-Sn-Glycero-3-Phosphate + 0.281 1-(9Z,12Z-Octadecadienoyl)-Glycero-3-Phosphate + 0.0521 1-(5Z,8Z,11Z,14Z-Eicosatetraenoyl)-Sn-Glycero-3-Phosphate + 0.0001 1-Dodecanoyl-Glycero-3-Phosphate + 0.0001 1-Tridecanoyl-Sn-Glycero-3-Phosphate (Ammonium Salt) + 0.0024 1-Tetradecanoyl-Sn-Glycero-3-Phosphate + 0.0001 1-(9Z-Tetradecenoyl)-Glycero-3-Phosphate + 0.0001 1-Acylglycerol-3P-7-Tetrade + 0.0001 1-Acylglycerol-3P-5-Tetrade + 0.0001 1-Pentadecanoyl-Glycero-3-Phosphate + 0.0229 1-Acylglycerol-3P-7-Hexade + 0.0001 1-Heptadecanoyl-Glycero-3-Phosphate + 0.0001 1-Acylglycerol-3P-10-Heptade + 0.0001 1-(9Z-Heptadecenoyl)-Sn-Glycero-3-Phosphate (Ammonium Salt) + 0.0001 1-Acylglycerol-3P-13-Octade + 0.0217 1-Acylglycerol-3P-Cis-Vac + 0.0001 1-Acylglycerol-3P-9-Octade + 0.0001 1-Acylglycerol-3P-7-Octade + 0.0001 1-Acylglycerol-3P-6,9-Octa + 0.0001 1-Nonadecanoyl-Glycero-3-Phosphate + 0.0001 1-Eicosanoyl-Glycero-3-Phosphate + 0.0001 1-Acylglycerol-3P-13-Eicose + 0.0001 1-(11Z-Eicosenoyl)-Glycero-3-Phosphate + 0.0001 1-Acylglycerol-3P-9-Eicose + 0.0001 1-Acylglycerol-3P-8,11-Eico + 0.0001 1-Acylglycerol-3P-5,8,11-Eico + 0.0001 1-Heneicosanoyl-Glycero-3-Phosphate + 0.0001 1-Docosanoyl-Glycero-3-Phosphate + 0.0001 1-Acylglycerol-3P-13-Docose + 0.0001 1-(11Z-Docosenoyl)-Glycero-3-Phosphate + 0.0001 1-Acylglycerol-3P-Trico + 0.0001 1-Acylglycerol-3P-Tetraco + 0.0001 1-Acylglycerol-3P-15-Tetra + 0.0001 1-Acylglycerol-3P-Hexacosa + 0.0001 1-Acylglycerol-3P-Hexecose + 0.0119 1-(9Z,12Z,15Z-Octadecatrienoyl)-Glycero-3-Phosphate + 0.0025 1-(6Z,9Z,12Z,15Z-Octadecatetraenoyl)-Glycero-3-Phosphate + 0.0001 1-Acylglycerol-3P-8,11,14,17-Eico + 0.0003 1-(5Z,8Z,11Z,14Z,17Z-Eicosapentaenoyl)-Glycero-3-Phosphate + 0.0018 1-Acylglycerol-3P-7,10,13,16,19-Docosa + 0.0001 1-Acylglycerol-3P-9,12,15,18,21-Tetra + 0.0001 1-Acylglycerol-3P-6,9,12,15,18,21-Tetra + 0.0081 1-(4Z,7Z,10Z,13Z,16Z,19Z-Docosahexaenoyl)-Glycero-3-Phosphate + 0.0001 1-Acylglycerol-3P-11,14,17-Eico + 0.0001 1-Acylglycerol-3P-13,16,19-Doco + 0.0001 1-Acylglycerol-3P-10,13,16,19-Doco + 0.0001 1-Acylglycerol-3P-12,15,18,21-Tetra + 0.003 1-(6Z,9Z,12Z-Octadecatrienoyl)-Glycero-3-Phosphate + 0.0023 1-(8Z,11Z,14Z-Eicosatrienoyl)-Glycero-3-Phosphate + 0.0032 1-(7Z,10Z,13Z,16Z-Docosatetraenoyl)-Glycero-3-Phosphate + 0.0001 1-Acylglycerol-3P-9,12,15,18-Tetraco + 0.0001 1-Acylglycerol-3P-6,9,12,15,18-Tetraco + 0.0016 1-Acylglycerol-3P-4,7,10,13,16-Docosa + 0.0001 1-(11Z,14Z-Eicosadienoyl)-Glycero-3-Phosphate + 0.0001 1-(13Z,16Z-Docosadienoyl)-Glycero-3-Phosphate + 0.0001 1-Acylglycerol-3P-10,13,16-Docosa → 1-Acylglycerol-3P-Bile-Pc-Pool | cytosol | - | - | 3111757
HMR_0686 | Fatty-Acid-Ld-Tg2-Pool → 0.0032 Adrenic Acid + 0.0521 Arachidonate + 0.0001 Arachidic Acid + 0.0018 Docosapentaenoic Acid + 0.0081 Cervonic Acid, C22:6 N-3 + 0.0016 (4Z,7Z,10Z,13Z,16Z)-Docosa-4,7,10,13,16-Pentaenoic Acid + 0.0023 Dihomo-Gamma-Linolenate + 0.0001 Omega-3-Arachidonic Acid + 0.0001 (9E)-Octadecenoic Acid + 0.0001 Dodecanoic Acid + 0.0024 Tetradecanoic Acid + 0.0001 9E-Tetradecenoic Acid (N-C14:1) + 0.12 Hexadecanoate (N-C16:0) + 0.0229 Hexadecenoate (N-C16:1) + 0.0384 Octadecanoate (N-C18:0) + 0.4226 Octadecenoate (N-C18:1) + 0.281 Linoleate + 0.0001 Linoelaidic Acid (All Trans C18:2) + 0.0001 Pentadecanoic Acid + 0.0001 Margaric Acid + 0.0217 Vaccenic Acid + 0.003 Gamma-Linolenate + 0.0119 Alpha-Linolenate + 0.0025 Stearidonic Acid C18:4, N-3 + 0.0003 Timnodonic Acid C20:5, N-3 + 0.0001 Lignocerate + 0.0001 Nervonic Acid + 0.0001 9Z,12Z,15Z,18Z-Tetracosatetraenoic Acid + 0.0001 6Z,9Z,12Z,15Z,18Z-Tetracosapentaenoic Acid + 0.0001 9Z,12Z,15Z,18Z,21Z-Tetracosapentaenoic Acid + 0.0001 6Z,9Z,12Z,15Z,18Z,21Z-Tetracosahexaenoic Acid + 0.0001 Cerotic Acid + 0.0001 Docosanoic Acid + 0.0001 11-Cis-Eicosenoate + 0.0001 13-Docosenoate + 0.0001 Tridecanoic Acid + 0.0001 7Z-Tetradecenoic Acid + 0.0001 5Z-Tetradecenoic Acid + 0.0001 7Z-Hexadecenoic Acid + 0.0001 10Z-Heptadecenoic Acid + 0.0001 9Z-Heptadecenoic Acid + 0.0001 13Z-Octadecenoic Acid + 0.0001 7Z-Octadecenoic Acid + 0.0001 Nonadecanoic Acid + 0.0001 13Z-Eicosenoic Acid + 0.0001 9Z-Eicosenoic Acid + 0.0001 8Z,11Z-Eicosadienoic Acid + 0.0001 5Z,8Z,11Z-Eicosatrienoic Acid + 0.0001 Heneicosanoic Acid + 0.0001 11Z-Docosenoic Acid + 0.0001 Tricosanoic Acid + 0.0001 17Z-Hexacosenoic Acid + 0.0001 11Z,14Z,17Z-Eicosatrienoic Acid + 0.0001 13Z,16Z,19Z-Docosatrienoic Acid + 0.0001 10Z,13Z,16Z,19Z-Docosatetraenoic Acid + 0.0001 12Z,15Z,18Z,21Z-Tetracosatetraenoic Acid + 0.0001 11Z,14Z-Eicosadienoic Acid + 0.0001 13Z,16Z-Docosadienoic Acid + 0.0001 10Z,13Z,16Z-Docosatriynoic Acid | cytosol | 3.2.1.23 | - | 16137923
HMR_0687 | Fatty-Acid-Ld-Tg3-Pool → 0.0022 Adrenic Acid + 0.0264 Arachidonate + 0.0001 Arachidic Acid + 0.0038 Docosapentaenoic Acid + 0.0221 Cervonic Acid, C22:6 N-3 + 0.0011 (4Z,7Z,10Z,13Z,16Z)-Docosa-4,7,10,13,16-Pentaenoic Acid + 0.0141 Dihomo-Gamma-Linolenate + 0.0001 Omega-3-Arachidonic Acid + 0.0001 (9E)-Octadecenoic Acid + 0.0001 Dodecanoic Acid + 0.003 Tetradecanoic Acid + 0.0001 9E-Tetradecenoic Acid (N-C14:1) + 0.0849 Hexadecanoate (N-C16:0) + 0.014 Hexadecenoate (N-C16:1) + 0.0584 Octadecanoate (N-C18:0) + 0.4519 Octadecenoate (N-C18:1) + 0.278 Linoleate + 0.0001 Linoelaidic Acid (All Trans C18:2) + 0.0001 Pentadecanoic Acid + 0.0001 Margaric Acid + 0.0194 Vaccenic Acid + 0.0081 Gamma-Linolenate + 0.0023 Alpha-Linolenate + 0.0026 Stearidonic Acid C18:4, N-3 + 0.0035 Timnodonic Acid C20:5, N-3 + 0.0001 Lignocerate + 0.0001 Nervonic Acid + 0.0001 9Z,12Z,15Z,18Z-Tetracosatetraenoic Acid + 0.0001 6Z,9Z,12Z,15Z,18Z-Tetracosapentaenoic Acid + 0.0001 9Z,12Z,15Z,18Z,21Z-Tetracosapentaenoic Acid + 0.0001 6Z,9Z,12Z,15Z,18Z,21Z-Tetracosahexaenoic Acid + 0.0001 Cerotic Acid + 0.0001 Docosanoic Acid + 0.0001 11-Cis-Eicosenoate + 0.0001 13-Docosenoate + 0.0001 Tridecanoic Acid + 0.0001 7Z-Tetradecenoic Acid + 0.0001 5Z-Tetradecenoic Acid + 0.0001 7Z-Hexadecenoic Acid + 0.0001 10Z-Heptadecenoic Acid + 0.0001 9Z-Heptadecenoic Acid + 0.0001 13Z-Octadecenoic Acid + 0.0001 7Z-Octadecenoic Acid + 0.0001 Nonadecanoic Acid + 0.0001 13Z-Eicosenoic Acid + 0.0001 9Z-Eicosenoic Acid + 0.0001 8Z,11Z-Eicosadienoic Acid + 0.0001 5Z,8Z,11Z-Eicosatrienoic Acid + 0.0001 Heneicosanoic Acid + 0.0001 11Z-Docosenoic Acid + 0.0001 Tricosanoic Acid + 0.0001 17Z-Hexacosenoic Acid + 0.0001 11Z,14Z,17Z-Eicosatrienoic Acid + 0.0001 13Z,16Z,19Z-Docosatrienoic Acid + 0.0001 10Z,13Z,16Z,19Z-Docosatetraenoic Acid + 0.0001 12Z,15Z,18Z,21Z-Tetracosatetraenoic Acid + 0.0001 11Z,14Z-Eicosadienoic Acid + 0.0001 13Z,16Z-Docosadienoic Acid + 0.0001 10Z,13Z,16Z-Docosatriynoic Acid | cytosol | 3.2.1.45 | - | 16137923
HMR_0689 | Fatty-Acid-Ld-Pe-Pool → 0.0007 Adrenic Acid + 0.2125 Arachidonate + 0.0005 Arachidic Acid + 0.0067 Docosapentaenoic Acid + 0.0459 Cervonic Acid, C22:6 N-3 + 0.0052 (4Z,7Z,10Z,13Z,16Z)-Docosa-4,7,10,13,16-Pentaenoic Acid + 0.0411 Dihomo-Gamma-Linolenate + 0.0163 Omega-3-Arachidonic Acid + 0.0005 (9E)-Octadecenoic Acid + 0.0005 Dodecanoic Acid + 0.0319 Tetradecanoic Acid + 0.0005 9E-Tetradecenoic Acid (N-C14:1) + 0.1243 Hexadecanoate (N-C16:0) + 0.0327 Hexadecenoate (N-C16:1) + 0.1983 Octadecanoate (N-C18:0) + 0.0619 Octadecenoate (N-C18:1) + 0.1312 Linoleate + 0.0005 Linoelaidic Acid (All Trans C18:2) + 0.0005 Pentadecanoic Acid + 0.0005 Margaric Acid + 0.0285 Vaccenic Acid + 0.0011 Gamma-Linolenate + 0.0166 Alpha-Linolenate + 0.0025 Stearidonic Acid C18:4, N-3 + 0.0221 Timnodonic Acid C20:5, N-3 + 0.0005 Lignocerate + 0.0005 Nervonic Acid + 0.0005 9Z,12Z,15Z,18Z-Tetracosatetraenoic Acid + 0.0005 6Z,9Z,12Z,15Z,18Z-Tetracosapentaenoic Acid + 0.0005 9Z,12Z,15Z,18Z,21Z-Tetracosapentaenoic Acid + 0.0005 6Z,9Z,12Z,15Z,18Z,21Z-Tetracosahexaenoic Acid + 0.0005 Cerotic Acid + 0.0005 Docosanoic Acid + 0.0005 11-Cis-Eicosenoate + 0.0005 13-Docosenoate + 0.0005 Tridecanoic Acid + 0.0005 7Z-Tetradecenoic Acid + 0.0005 5Z-Tetradecenoic Acid + 0.0005 7Z-Hexadecenoic Acid + 0.0005 10Z-Heptadecenoic Acid + 0.0005 9Z-Heptadecenoic Acid + 0.0005 13Z-Octadecenoic Acid + 0.0005 7Z-Octadecenoic Acid + 0.0005 Nonadecanoic Acid + 0.0005 13Z-Eicosenoic Acid + 0.0005 9Z-Eicosenoic Acid + 0.0005 8Z,11Z-Eicosadienoic Acid + 0.0005 5Z,8Z,11Z-Eicosatrienoic Acid + 0.0005 Heneicosanoic Acid + 0.0005 11Z-Docosenoic Acid + 0.0005 Tricosanoic Acid + 0.0005 17Z-Hexacosenoic Acid + 0.0005 11Z,14Z,17Z-Eicosatrienoic Acid + 0.0005 13Z,16Z,19Z-Docosatrienoic Acid + 0.0005 10Z,13Z,16Z,19Z-Docosatetraenoic Acid + 0.0005 12Z,15Z,18Z,21Z-Tetracosatetraenoic Acid + 0.0005 11Z,14Z-Eicosadienoic Acid + 0.0005 13Z,16Z-Docosadienoic Acid + 0.0005 10Z,13Z,16Z-Docosatriynoic Acid | cytosol | 2.8.2.11 | - | 16137923

Subsystem: Exchange/demand reaction